S-adenosylmethionine decarboxylase proenzyme (gene AMD1, UniProt P50243, BMDBP00415)

Organism: Bos taurus
Type: enzyme
EC: 4.1.1.50
General function: Involved in adenosylmethionine decarboxylase activity
Specific function: Essential for biosynthesis of the polyamines spermidine and spermine. Promotes maintenance and self-renewal of embryonic stem cells, by maintaining spermine levels.

Reactions
S-Adenosylmethionine => S-Adenosylmethioninamine + Carbon dioxide

Associated metabolites
S-Adenosylmethionine

Pathways
Amine and polyamine biosynthesis; S-adenosylmethioninamine biosynthesis; S-adenosylmethioninamine from S-adenosyl-L-methionine: step 1/1